A biosynthetic gene cluster
Organism: Streptomyces tubbatahanensis  strain DSD3025 (NCBI taxon 2923272)
Biosynthetic class: PKS, Type II aromatic
Locus: CP093846.1, positions 5433555-5448952. Evidence linking the locus to the compound: Correlation of genomic and metabolomic data [doi:10.1128/spectrum.03661-22]
Annotation: completeness partial, quality high, entry pending.

Genes, in cluster order
MMF93_23560 (UNS99103.1; 365 aa, - strand): histidinol-phosphate aminotransferase family protein. predicted role: biosynthetic, additional; domain order Aminotran_1_2
MMF93_23565 (UNS99104.1; 548 aa, - strand): AMP-binding protein. predicted role: biosynthetic, additional; domain order AMP-binding
MMF93_23570 (UNS99105.1; 336 aa, - strand): acyl-CoA desaturase
MMF93_23575 (UNS99106.1; 490 aa, - strand): MFS transporter. predicted role: transport
MMF93_23580 (UNS99107.1; 308 aa, - strand): SDR family NAD(P)-dependent oxidoreductase. predicted role: biosynthetic, additional
MMF93_23585 (UNS99108.1; 338 aa, - strand): SDR family oxidoreductase. predicted role: biosynthetic, additional; domain order NAD_binding_4
MMF93_23590 (UNS99109.1; 441 aa, - strand): FAD-binding oxidoreductase. predicted role: biosynthetic, additional; domains DAO
MMF93_23595 (UNS99110.1; 296 aa, - strand): cyclopropane-fatty-acyl-phospholipid synthase family protein
MMF93_23600 (UNS99111.1; 83 aa, - strand): acyl carrier protein. predicted role: biosynthetic, additional; domain order PP-binding
MMF93_23605 (UNS99112.1; 585 aa, + strand): thiamine pyrophosphate-dependent enzyme. predicted role: biosynthetic, additional; domains TPP_enzyme_N, TPP_enzyme_C
MMF93_23610 (UNS99113.1; 222 aa, + strand): SRPBCC family protein
MMF93_23615 (UNS99114.1; 341 aa, + strand): 3-oxoacyl-ACP synthase. predicted role: biosynthetic, additional; domains fabH
MMF93_23620 (UNS99115.1; 423 aa, + strand): FAD-dependent oxidoreductase. predicted role: biosynthetic, additional; domains DAO
MMF93_23625 (UNS99116.1; 164 aa, + strand): hypothetical protein

References: doi:10.1128/spectrum.03661-22, doi:10.1002/cjoc.202000736

This cluster makes Chlocarbazomycin A (MIBiG BGC0002991).

Compounds
Chlocarbazomycin A: C13H10ClNO, 231.0451 Da; class Tryptophan-derived; SMILES ClC1=C(OC)C=CC2=C1C3=CC=CC=C3N2; bioactivity: anti-Gram-positive at 64.0 µg/mL, anticancer at 125.0 µg/mL; structure evidence: NMR [doi:10.1002/cjoc.202000736, doi:10.1128/spectrum.03661-22]